23S rRNA (guanine1835-N2)-methyltransferase
EC 2.1.1.174
Class: Transferases > Transferring one-carbon groups > Methyltransferases
Systematic name: S-adenosyl-L-methionine:23S rRNA (guanine1835-N2)-methyltransferase
Also called: ygjO (gene name); rlmG (gene name); ribosomal RNA large subunit methyltransferase G

## Reaction
* S-adenosyl-L-methionine + guanine1835 in 23S rRNA = S-adenosyl-L-homocysteine + N2-methylguanine1835 in 23S rRNA

## Reactions in KEGG
* S-Adenosyl-L-methionine + rRNA <=> S-Adenosyl-L-homocysteine + rRNA containing N2-methylguanine (R07234)

## Substrates
* S-adenosyl-L-methionine; guanine1835 in 23S rRNA

## Products
* S-adenosyl-L-homocysteine; N2-methylguanine1835 in 23S rRNA

## Comment
* The enzyme methylates 23S rRNA in vitro, assembled 50S subunits are not a substrate [1]. The enzyme specifically methylates guanine1835 at N2 in 23S rRNA.

## Orthologs
* 23S rRNA (guanine1835-N2)-methyltransferase (rlmG, K11391): E. coli rlmG

## History
* EC 2.1.1.174 created 1976 as EC 2.1.1.52, part transferred 2010 to EC 2.1.1.174

## References
* Sergiev PV et al. Identification of Escherichia coli m2G methyltransferases: II. The ygjO gene encodes a methyltransferase specific for G1835 of the 23 S rRNA. J Mol Biol 364:26-31 (2006) PMID:17010380
